Signal transduction pathway of exosomes in tumor microenvironment
Exosomes: key players in cancer and potential therapeutic strategy. Jie Dai, et al. Signal Transduct Target Ther. 2020;5:145. PMC7406508, F2

Signal transduction pathway of exosomes in tumor microenvironment. The most important cells in tumor microenvironment mainly include CAFs, CSCs, MSCs, TMICs, etc. These four types of cells use exosomes to promote EMT, tumor metastasis and drug resistance through a variety of mechanisms. CAFs cancer-associated fibroblasts, CSCs cancer stem cells, MSCs mesenchymal stromal cells, TMICs tumor microenvironmental immune cells
